iCstrKCNa01FB23 (BioModels MODEL2304270005): Ubiquinone and other terpenoid-quinone biosynthesis
Organism: Corynebacterium striatum
4 reactions and 4 genes.

reaction | equation | compartment | EC | gene rule | PMID
Chorismate pyruvate lyase | Chorismate -> 4-Hydroxybenzoate + Pyruvate | cytosol | 4.1.3.40 | WP_086890494 | -
Isochorismate synthase | Chorismate <-> Isochorismate | cytosol | 5.4.4.2 | WP_086891497 | -
O-succinylbenzoate-CoA synthase | 2-Succinyl-6-hydroxy-2,4-cyclohexadiene-1-carboxylate -> H2O + O-Succinylbenzoate | cytosol | 4.2.1.113 | WP_086892492 | -
O-succinylbenzoate-CoA ligase | ATP + CoA + O-Succinylbenzoate -> AMP + Diphosphate + O-Succinylbenzoyl-CoA | cytosol | 6.2.1.26 | WP_086892114 | -

Genes: WP_086890494, WP_086891497, WP_086892114, WP_086892492